skewed, sex ratio
Key event 417, AOP-Wiki

Level of organisation: Population
Component: process sex ratio (D012744), action abnormal

Part of:
- ER agonism leading to skewed sex ratios due to altered sexual differentiation in males (AOP 52, as adverse outcome)